Equation: ferruginol + 2 reduced [NADPH--hemoprotein reductase] + 2 O2 = sugiol + 2 oxidized [NADPH--hemoprotein reductase] + 3 H2O + 2 H(+)
Left side:
- ferruginol: CHEBI:78274; formula C20H30O, charge 0; SMILES CC(C)c1cc2c(cc1O)[C@@]1(C)CCCC(C)(C)[C@@H]1CC2
- 2 x reduced [NADPH--hemoprotein reductase]: GENERIC:11964; reactive part FMNH2 (CHEBI:57618)
- 2 x O2 [dioxygen]: CHEBI:15379; formula O2, charge 0; SMILES O=O
Right side:
- sugiol: CHEBI:138961; formula C20H28O2, charge 0; SMILES CC(C)c1cc2c(cc1O)[C@@]1(C)CCCC(C)(C)[C@@H]1CC2=O
- 2 x oxidized [NADPH--hemoprotein reductase]: GENERIC:11965; reactive part FMN (CHEBI:58210)
- 2 x H(+) [hydron]: CHEBI:15378; formula H, charge 1; SMILES [H+]
- 3 x H2O [water]: CHEBI:15377; formula H2O, charge 0; SMILES O
Reaction SMILES (left to right): [H][C@@]12CCC3=C(/C=C(O)\C(C(C)C)=C/3)[C@@]1(C)CCCC2(C)C.CC1=C(C)C=C2C(=C1)NC1=C(NC(=O)NC1=O)N2C[C@H](O)[C@H](O)[C@H](O)COP(=O)([O-])[O-].CC1=C(C)C=C2C(=C1)NC1=C(NC(=O)NC1=O)N2C[C@H](O)[C@H](O)[C@H](O)COP(=O)([O-])[O-].O=O.O=O>>[H][C@@]12CC(=O)C3=C(C=C(O)C(C(C)C)=C3)[C@@]1(C)CCCC2(C)C.CC1=C(C)C=C2C(=C1)/N=C1/C(=O)[N-]C(=O)N=C1N2C[C@H](O)[C@H](O)[C@H](O)COP(=O)([O-])[O-].CC1=C(C)C=C2C(=C1)/N=C1/C(=O)[N-]C(=O)N=C1N2C[C@H](O)[C@H](O)[C@H](O)COP(=O)([O-])[O-].[H]O[H].[H]O[H].[H]O[H].[H+].[H+]
Status: approved, chemically balanced.

Enzymes curated in Swiss-Prot (1 proteins, 1 organisms):
- Salvia miltiorrhiza (Chinese sage): CYP76AH3 (A0A0Y0GRS3; physiological direction left-to-right; experimental; PMID:26682704)

Literature: PMID:26682704

Enzyme classification: EC 1.14.14.65, sugiol synthase
Cross-references: MetaCyc RXN-18901; KEGG R11977
Rhea entry RHEA:55456.
